Equation: (S)-2-hydroxyglutarate + A = 2-oxoglutarate + AH2
Left side:
- (S)-2-hydroxyglutarate [(S)-2-hydroxyglutarate(2−)]: CHEBI:16782; formula C5H6O5, charge -2; SMILES O=C([O-])CC[C@H](O)C(=O)[O-]
- A [hydrogen acceptor]: CHEBI:13193; formula R, charge 0; SMILES *
Right side:
- 2-oxoglutarate [2-oxoglutarate(2−)]: CHEBI:16810; formula C5H4O5, charge -2; SMILES O=C([O-])CCC(=O)C(=O)[O-]
- AH2 [hydrogen donor]: CHEBI:17499; formula H2R, charge 0; SMILES [H]*[H]
Reaction SMILES (left to right): O=C([O-])CC[C@H](O)C(=O)[O-].*>>O=C([O-])CCC(=O)C(=O)[O-].[H]*[H]
Status: approved, chemically balanced.
General form of 4 reaction(s):
- (S)-2-hydroxyglutarate + O2 = 2-oxoglutarate + H2O2 (RHEA:27662)
- (S)-2-hydroxyglutarate + FAD + H(+) = FADH2 + 2-oxoglutarate (RHEA:30087)
- (S)-2-hydroxyglutarate + NAD(+) = 2-oxoglutarate + NADH + H(+) (RHEA:57172)
- (S)-2-hydroxyglutarate + a quinone = a quinol + 2-oxoglutarate (RHEA:58664)

Enzymes curated in Swiss-Prot (14 proteins, 14 organisms):
- Arabidopsis thaliana (Mouse-ear cress): L2HGDH (Q9LES4; experimental; PMID:26203119)
- Drosophila melanogaster (Fruit fly): L2HGDH (Q9VJ28; physiological direction left-to-right; experimental; PMID:37995940)
- Homo sapiens (Human): L2HGDH (Q9H9P8; physiological direction left-to-right; experimental; PMID:15548604, PMID:16005139, PMID:40870031)
- Indibacter alkaliphilus (strain CCUG 57479 / KCTC 22604 / LW1): A33Q_0852 (S2DJ52; experimental; PMID:34555022)
- Mus musculus (Mouse): L2hgdh (Q91YP0; physiological direction left-to-right; experimental; PMID:27510037)
- Rattus norvegicus (Rat): L2hgdh (D3ZVS2; physiological direction left-to-right; experimental; PMID:42162436)
- Accumulibacter regalis: lhgO_1 (A0A011QK89; by similarity)
- Achromobacter aegrifaciens: lhgO (A0A0M7LBC1; by similarity)
- Bos taurus (Bovine): L2HGDH (A7MBI3; physiological direction left-to-right; by similarity)
- Caenorhabditis briggsae: CBG06643 (A8X2R1; physiological direction left-to-right; by similarity)
- Caenorhabditis elegans: lhgd-1 (Q9N4Z0; physiological direction left-to-right; by similarity)
- Dictyostelium discoideum (Social amoeba): l2hgdh (Q55GI5; physiological direction left-to-right; by similarity)
- Nematostella vectensis (Starlet sea anemone): v1g172254 (A7SMW7; physiological direction left-to-right; by similarity)
- Pongo abelii (Sumatran orangutan) (Pongo pygmaeus abelii): L2HGDH (Q5R9N7; physiological direction left-to-right; by similarity)

Literature: PMID:16746551, PMID:16005139, PMID:34555022, PMID:19586914

Enzyme classification: EC 1.1.99.2, L-2-hydroxyglutarate dehydrogenase
Gene Ontology function: GO:0047545 (S)-2-hydroxyglutarate dehydrogenase activity
Cross-references: MetaCyc 2-HYDROXYGLUTARATE-DEHYDROGENASE-RXN; KEGG R00298
Rhea entry RHEA:21252.
